Pathway: spermidine biosynthesis
Organism: Alkaliphilus metalliredigens (strain QYMF)

Class: Amine and polyamine biosynthesis

Sub-pathway: spermidine from putrescine
Step 1 of 1: Polyamine aminopropyltransferase, gene speE (Amet_2649), UniProt A6TRI3, EC 2.5.1.16
  S-adenosyl 3-(methylsulfanyl)propylamine + putrescine = S-methyl-5'-thioadenosine + spermidine + H(+) [RHEA:12721]
  Location: Cytoplasm
  Function: Catalyzes the irreversible transfer of a propylamine group from the amino donor S-adenosylmethioninamine (decarboxy-AdoMet) to putrescine (1,4-diaminobutane) to yield spermidine.
  Evidence for the pathway: by sequence model
